Pathway figure: Mast cells selectively produce inflammatory mediators and impact the early response to Chlamydia reproductive tract infection
Paper: Mast cells selectively produce inflammatory mediators and impact the early response to Chlamydia reproductive tract infection. Animamalar Mayavannan, et al. Front Immunol. 2023;14:1166068. PMC10150091, F8
Possible Homo sapiens genes, matched automatically to the figure's text: NFKB1, SPACA9, SPG21, DESI1, SLC35G1, CXCL2

Caption: Mast cells selectively produce inflammatory mediators and impact the early responses to Chlamydia reproductive tract infection. Human mast cells sparsely take up Chlamydia, do not undergo degranulation, and are resistant to its intracellular life cycle. Mast cell–Chlamydia interaction occurs downstream of the NF-kB-mediated pathway with an upregulation of the expression of several inflammatory genes along with the production of proinflammatory mediators at the protein level. In the absence of mast cells in vivo, mice display an altered chemokine environment with reduced recruitment of effector cells, including neutrophils, eosinophils, and B cells into the reproductive tract.
